fabB, 3-oxoacyl-[acyl-carrier-protein] synthase I (Escherichia coli K-12)
============================================================

Lipid-related gene in the LIPID MAPS Proteome Database (LMP007735). Gene ID 946799. UniProt P0A953.

Synonyms: ECK2317; JW2320; fabC
Summary: There are three -ketoacyl-ACP synthases (KAS) in Escherichia coli: FRAME: [More information is available at EcoCyc: EG10274].
Catalytic Activity: Acyl-[acyl-carrier-protein] + malonyl-[acyl- carrier-protein] = 3-oxoacyl-[acyl-carrier-protein] + CO(2) + [acyl-carrier-protein].
Function: Catalyzes the condensation reaction of fatty acid synthesis by the addition to an acyl acceptor of two carbons from malonyl-ACP. Specific for elongation from C-10 to unsaturated C-16 and C-18 fatty acids. {ECO:0000269 PubMed:3076377}.
Pathway: Lipid metabolism; fatty acid biosynthesis.
Similarity: Belongs to the beta-ketoacyl-ACP synthases family. {ECO:0000305}.
Subcellular Location: Cytoplasm.
Subunit: Homodimer.
KEGG pathways: Biotin metabolism; Fatty acid biosynthesis; Fatty acid biosynthesis, elongation; Fatty acid metabolism; Metabolic pathways; Pimeloyl-ACP biosynthesis, BioC-BioH pathway, malonyl-ACP => pimeloyl-ACP
BioCyc pathways: 8-amino-7-oxononanoate biosynthesis I; biotin biosynthesis I; cis-dodecenoyl biosynthesis; cis-vaccenate biosynthesis; fatty acid biosynthesis initiation II; fatty acid biosynthesis initiation III; fatty acid elongation -- saturated; palmitate biosynthesis II (bacteria and plants); palmitoleate biosynthesis I; superpathway of fatty acid biosynthesis I (E. coli); superpathway of fatty acid biosynthesis initiation (E. coli); superpathway of fatty acids biosynthesis (E. coli); superpathway of unsaturated fatty acids biosynthesis (E. coli)
GO function: 3-oxoacyl-[acyl-carrier-protein] synthase activity (IDA)
GO process: fatty acid biosynthetic process (IMP); lipid biosynthetic process (IGI)
GO component: cytosol (IDA)
Domains: Beta-ketoacyl synthase, C-terminal; Beta-ketoacyl synthase, N-terminal; Beta-ketoacyl synthase, active site; Thiolase-like; Thiolase-like, subgroup